Organism: Pseudomonas aeruginosa PAO1
Location: Cytoplasmic
General function: metabolic process
Specific function: catalytic activity

## Reactions
gamma-carboxygeranyl Coenzyme A => 3-hydroxy-3-isohexenylglutaryl-CoA

## Gene Ontology
Function: catalytic activity
Process: metabolic process

Protein: putative isohexenylglutaconyl-CoA hydratase gamma-carboxygeranyl-CoA hydratase (atuE, PA2890)